MNXR204087: reaction in the MetaNetX namespace

Reaction: UDP-N-acetyl-alpha-D-galactosamine + Type IIH glycolipid = UDP + (Gal)2 (GalNAc)1 (Glc)1 (GlcNAc)1 (LFuc)1 (Cer)1
Not balanced or not checked.
Compounds:
- UDP-N-acetyl-alpha-D-galactosamine (MNXM1100890; chebi:67138), C17H25N3O17P2, charge -2, SMILES CC(=O)N[C@H]1[C@@H](OP(=O)([O-])OP(=O)([O-])OC[C@H]2O[C@@H](N3C=CC(=O)NC3=O)[C@H](O)[C@@H]2O)O[C@H](CO)[C@H](O)[C@@H]1O
- Type IIH glycolipid (MNXM1563965; vmhM:fuc12gal14acglcgalgluside_hs), C51H89N2O27*, charge 0, SMILES [*]C(=O)N[C@@H](CO[C@@H]1O[C@H](CO)[C@@H](O[C@@H]2O[C@H](CO)[C@H](O)[C@H](O[C@@H]3O[C@H](CO)[C@@H](O[C@@H]4O[C@H](CO)[C@H](O)[C@H](O)[C@H]4O[C@@H]4O[C@@H](C)[C@@H](O)[C@@H](O)[C@@H]4O)[C@H](O)[C@H]3NC(C)=O)[C@H]2O)[C@H](O)[C@H]1O)[C@H](O)/C=C/CCCCCCCCCCCCC
- UDP (MNXM1102128; chebi:58223), C9H11N2O12P2, charge -3, SMILES O=C1C=CN([C@@H]2O[C@H](COP(=O)([O-])OP(=O)([O-])[O-])[C@@H](O)[C@H]2O)C(=O)N1
- (Gal)2 (GalNAc)1 (Glc)1 (GlcNAc)1 (LFuc)1 (Cer)1 (MNXM1563882; vmhM:acgalfuc12gal14acglcgalgluside_hs), C59H102N3O32*, charge 0, SMILES [*]C(=O)N[C@@H](CO[C@@H]1O[C@H](CO)[C@@H](O[C@@H]2O[C@H](CO)[C@H](O)[C@H](O[C@@H]3O[C@H](CO)[C@@H](O)[C@H](O[C@@H]4O[C@H](CO)[C@H](O)[C@H](O[C@H]5O[C@H](CO)[C@H](O)[C@H](O)[C@H]5NC(C)=O)[C@H]4O[C@@H]4O[C@@H](C)[C@@H](O)[C@@H](O)[C@@H]4O)[C@H]3NC(C)=O)[C@H]2O)[C@H](O)[C@H]1O)[C@H](O)/C=C/CCCCCCCCCCCCC

The same reaction in each source database:
- VMH ABO4g: UDP-N-acetyl-D-galactosamine(2-) + Type IIH glycolipid => h + UDP + (Gal)2 (GalNAc)1 (Glc)1 (GlcNAc)1 (LFuc)1 (Cer)1
